# The (Pro)Renin Receptor (PRR) Family (TC 8.A.80)

Transporter Classification Database family. Class 8: Accessory Factors Involved in Transport; subclass 8.A: Auxiliary transport proteins. 8 transport systems.

8.A.80.1.1  (Pro)renin receptor, PRR or ATP6AP2, ATP6IP2, CAPER, ELDF10, of 350 aas and 2 TMSs at the N- and C-termini. It plays a role in hypertensive disease (Danser 2015) and in planar cell polarity, including retinal laminar formation (Kanda 2015). ATP6AP2 is necessary for cell division, cell cycle progression and mitosis, and it inhibits ciliogenesis, thus promoting proliferation and preventing differentiation (Wanka et al. 2017). It is an assembly factor in the endoplasmic reticulum for the V-type ATPase (Guida et al. 2018). It forms a complex with ATP6AP1 (Q15904; 470 aas, two TMSs, N- and C-terminal), also called ATP6S1 and VATPS1. It has roles in various physiological processes, such as the cell cycle, autophagy, acid-base balance, energy metabolism, embryonic development, T cell homeostasis, water balance, blood pressure regulation, cardiac remodelling and maintenance of podocyte structure. These roles of the (P)RR are mediated by its effects on important biological systems and pathways including the tissue RAS, vacuolar H+-ATPase. It may contribute to the pathogenesis of diseases such as fibrosis, hypertension, pre-eclampsia, diabetic microangiopathy, acute kidney injury, cardiovascular disease, cancer and obesity (Ichihara and Yatabe 2019). PRR or ATP6AP2 is a type I transmembrane receptor that is capable of binding and activating prorenin and renin. Within the kidney, PRR is predominantly expressed in the distal nephron, particularly the intercalated cells, and activation of renal PRR contributes to renal injury in various rodent models of chronic kidney disease. Evidence has shwon that PRR is primarily cleaved by a site-1 protease to produce 28-kDa soluble PRR (sPRR) which seems to mediate most of the known pathophysiological functions of renal PRR through modulating the activity of the intrarenal renin-angiotensin system and provoking proinflammatory and profibrotic responses. Not only does sPRR activate renin, but it also directly binds and activates the angiotensin II type 1 receptor (Yang 2022). The protein binding site of the (pro)renin receptor using in silico 3D structural analysis has been mapped (Ebihara et al. 2023). (Pro)renin receptor blockade prevents increases in systolic blood pressure, sodium retention, and αENaC protein expression in the kidney of 2K1C goldblatt mice (Cárdenas et al. 2025). Downregulation of MPC1 promotes HCC cell proliferation and metastasis via the STAT3 pathway (Shan et al. 2025).
  Example: PRR of Homo sapiens
  Protein: ATP6AP2 (O75787) - Renin receptor - Homo sapiens (Human) - 2 TMS - Membrane / Single-pass type I membrane protein
  Structures: 3LBS, 3LC8

8.A.80.1.2  Vacuolar ATPase subunit (VHA-20), also called Pro)renin receptor, PRR, of 324 aas and 2 TMSs at the protein's N- and C-termini. VHA-20 is indispensable for normal larval development, acidification of the intestine, and nutrient uptake. Inhibition of vha-20 by RNAi leads to complex deterioration of water and pH gradients at the level of the whole organism including distention of the pseudocoelome cavity. The prorenin receptor thus appears to play roles in the regulation of body ion and water fluxes and in intestinal lumen acidification in nematodes (Zima et al. 2015).
  Example: VHA-20 (PRR) of Caenorhabditis elegans
  Protein: vha-20 (Q9XTY9) - Vacuolar H ATPase - Caenorhabditis elegans - 1 TMS

8.A.80.1.3  Uncharacterized protein of 413 aas and 2 TMSs.
  Example: UP of Copidosoma floridanum
  Protein: XP_014203935 - XP_014203935.1 uncharacterized protein LOC106636147 isoform X1 - Copidosoma floridanum - 2 TMS

8.A.80.1.4  Vacuolar H+-ATPase M8.9 accessory subunitof 320 aas and 2 TMSs.
  Example: M8.9 subunit of Drosophila melanogaster
  Protein: NP_649876 - NP_649876.1 vacuolar H[+] ATPase M8.9 accessory subunit - Drosophila melanogaster - 2 TMS

8.A.80.2.1  Uncharacterized protein of 342 aas and 3 TMSs, 2 N-terminal, and 1 C-terminal.
  Example: UP of Triticum urartu
  Protein: EMS68866.1 - hypothetical protein TRIUR3_22221 - Triticum urartu - 3 TMS

8.A.80.2.2  Uncharacterized protein of 319 aas and 2 TMSs
  Example: UP of Manihot esculenta
  Protein: XP_021595283.1 - uncharacterized protein LOC110602152 isoform X2 - Manihot esculenta - 1 TMS

8.A.80.2.3  Uncharacterized protein of 286 aas and 2 TMSs
  Example: UP of Volvox carteri f. nagariensis
  Protein: XP_002955844.1 - hypothetical protein VOLCADRAFT_106980 - Volvox carteri f. nagariensis - 2 TMS

8.A.80.3.1  Uncharacterized protein of 440 aas and 2 TMSs, N- and C-terminal.
  Example: UP of Ustilago hordei
  Protein: CCF49679.1 - uncharacterized protein UHOR_03198 - Ustilago hordei - 1 TMS